MNXR115503: signal peptidase I

Reaction: a leader sequence (MNXM12094) + C-terminal proteinogenic amino-acid residue (MNXM729060) = a peptide with a leader sequence (MNXM20364) + H2O (WATER)
Not balanced or not checked.
EC numbers: 3.4.21.89 (signal peptidase I)

The same reaction in each source database:
- MetaCyc 3.4.21.89-RXN: a peptide with a leader sequence + H2O => a peptide + a leader sequence
